CTDSPL (CTD small phosphatase like)
Homo sapiens, DEPOD

Protein substrates and sites (5):
- CAMK2G (calcium/calmodulin dependent protein kinase II gamma): (in vitro); PMID 18338982
- RB1 (RB transcriptional corepressor 1): Ser-807, Ser-811 GNIYIsPLKSP, ISPLKsPYKIS (in vivo); PMID 15051889
- SMAD1 (SMAD family member 1): Ser-187, Ser-195, Ser-206 HPFPHsPNSSY, SSYPNsPGSSS, STYPHsPTSSD (in vitro and in vivo); PMID 17085434, 16882717
- SMAD2 (SMAD family member 2): Thr-8, Ser-245, Ser-250, Ser-255 SILPFtPPVVK, SMDTGsPAELS, SPAELsPTTLS, SPTTLsPVNHS (in vitro and in vivo); PMID 17035229, 17085434
- SMAD3 (SMAD family member 3): Thr-8, Ser-204, Ser-208, Ser-213 SILPFtPPIVK, SMDAGsPNLSP, GSPNLsPNPMS, SPNPMsPAHNN (in vitro and in vivo); PMID 17035229
